MNXR96768: Chloride transport via hydroxide countertransport (2:1)

Reaction: PMF (MNXM01) [side 1] + 2 chloride (MNXM735978) [side 1] + H2O (WATER) [side 2] = PMF (MNXM01) [side 2] + 2 chloride (MNXM735978) [side 2] + H2O (WATER) [side 1]
Mass and charge balanced. Transport between compartments.

The same reaction in each source database:
- BiGG CLOHtex2 (Chloride transport via hydroxide countertransport (2:1)): 2 Chloride [cytosol] + Hydroxide ion HO [extracellular] = 2 Chloride [extracellular] + Hydroxide ion HO [cytosol]
- VMH HMR_6533: 2 Chloride [extracellular] + hydroxide ion [cytosol] => 2 Chloride [cytosol] + hydroxide ion [extracellular]
